Organism: Homo sapiens

Regulation collected from pathway and interaction resources:
- Binding partners, no direction known: PPBP [HPRD, SPIKE; PMID 16169070]

Intercellular roles and location: intracellular

Target: DMWD
Identifier: Q09019
Protein name: Dystrophia myotonica WD repeat-containing protein